Regulon: rbsR regulon
Organism: Escherichia coli K-12 MG1655
Source: CoryneRegNet 7
Regulator gene: b3753, DNA-binding transcriptional dual regulator RbsR

Activated targets (1):
- add (b1623), adenosine deaminase: site GTAAAAAATCGTTGCGCAAT, experimental (RegulonDB)

Repressed targets (8):
Operon starting at b4006
  - purD (b4005), phosphoribosylamine--glycine ligase: experimental (RegulonDB)
  - purH (b4006), bifunctional AICAR transformylase/IMP cyclohydrolase: site TAACGAAAACGTTTGCGCAA, experimental (RegulonDB)
Operon starting at b3748
  - rbsC (b3750), ribose ABC transporter membrane subunit: experimental (RegulonDB)
  - rbsR (b3753), DNA-binding transcriptional dual regulator RbsR: experimental (RegulonDB)
  - rbsD (b3748), D-ribose pyranase: site TCAGCGAAACGTTTCGCTGA, experimental (RegulonDB)
  - rbsB (b3751), ribose ABC transporter periplasmic binding protein: experimental (RegulonDB)
  - rbsA (b3749), ribose ABC transporter ATP binding subunit: experimental (RegulonDB)
  - rbsK (b3752), ribokinase: experimental (RegulonDB)
